MFAP1
Organism: Homo sapiens
Identifier: P55081
Protein name: Microfibrillar-associated protein 1

Regulation collected from pathway and interaction resources:
- Signalling regulators without a cited paper, each acts on MFAP1: CDC7 [PhosphoSite]
- E2F4 (Transcription factor E2F4) induces transcription of MFAP1 [DoRothEA-A, HTRI, HTRIdb, PAZAR, DoRothEA confidence A; PMID 11799066, 17531812]
- AR (Androgen receptor) regulates transcription of MFAP1 [HTRIdb; PMID 20610535]
- E2F1 (Transcription factor E2F1) induces transcription of MFAP1 [HTRI, HTRIdb, DoRothEA confidence D; PMID 12629508]
- MYC (Myc proto-oncogene protein) induces transcription of MFAP1 [DoRothEA-A, HTRI, HTRIdb, RegNetwork, TRED, DoRothEA confidence A; PMID 12747840]
- Phosphorylation at Ser116 by CDC7 [PhosphoSite]
- Binding partners, no direction known: BEND7 [HuRI, IntAct; PMID 25416956, 32296183]; CEP55 [HuRI, IntAct; PMID 25416956, 32296183]; CEP70 [HuRI, IntAct; PMID 25416956, 32296183]; FXR2 [HuRI, IntAct; PMID 25416956, 32296183]; HMBOX1 [HuRI, IntAct; PMID 25416956, 32296183]; KATNBL1 [HuRI, IntAct; PMID 25416956, 30886144, 32296183]; LDOC1 [HuRI, IntAct; PMID 25416956, 32296183]; MAD1L1 [HuRI, IntAct; PMID 25416956, 32296183]; MID2 [HuRI, IntAct; PMID 25416956, 32296183]; PRPF38A [HINT, IntAct; PMID 27773687, 28781166, 30315277, 33243851, 33961781, 38658629, 38778104, 28514442]; SNIP1 [HuRI, IntAct; PMID 22365833, 32296183]; TLE5 [HuRI, InnateDB; PMID 25416956]; TRIM54 [HuRI, IntAct; PMID 25416956, 32296183]; VPS52 [HuRI, IntAct; PMID 25416956, 32296183]; YWHAG [DOMINO, HINT, HPRD, SPIKE; PMID 15324660, 17353931, 17145710]; ZNF398 [HuRI, IntAct; PMID 25416956, 31515488, 32296183]

Intercellular roles and location: extracellular, intracellular